Reaction: 3 hydroxy 6Z dodedecenyl CoA (MNXM1092440) + H2O (WATER) = 3 Hydroxydodecanoic 6 en acid (MNXM1092441) + CoA (MNXM727276)
Not balanced or not checked.
Compounds:
- 3 hydroxy 6Z dodedecenyl CoA (MNXM1092440; biggM:R_3hdd6coa)
- H2O (WATER; mnx:WATER), H2O, charge 0, SMILES [H]O[H]
- 3 Hydroxydodecanoic 6 en acid (MNXM1092441; biggM:R_3hdd6e)
- CoA (MNXM727276; chebi:57287), C21H32N7O16P3S, charge -4, SMILES CC(C)(COP(=O)([O-])OP(=O)([O-])OC[C@H]1O[C@@H](N2C=NC3=C2N=CN=C3N)[C@H](O)[C@@H]1OP(=O)([O-])[O-])[C@@H](O)C(=O)NCCC(=O)NCCS

The same reaction in each source database:
- BiGG: Coenzyme A + H+ + 3 Hydroxydodecanoic 6 en acid = H2O H2O + 3 hydroxy  6Z  dodedecenyl CoA

Names: R hydroxy acyl CoA thioesterase C121d6

Source identifiers: BiGG RHACOAE121d6
MetaNetX MNXR162546
